Defb2: innate immunity interactions
Curated in InnateDB. Organism: Mus musculus.

- Cleavage reaction involving MMP7 and Defb2 (cleavage reaction; MMP7 as enzyme, Defb2 as enzyme target). protease assay, PMID 19181662